Ortholog: HAUS augmin-like complex subunit 6
KEGG ortholog K16589
Symbol: HAUS6, AUG6

Functional classification:
* KEGG Orthology (KO) > Brite Hierarchies > Protein families: genetic information processing > Chromosome and associated proteins
* Chromosome and associated proteins > Eukaryotic type > Centrosome formation proteins > Augmin complex

Genes in model organisms:
* Homo sapiens (human): HAUS6
* Mus musculus (house mouse): Haus6
* Drosophila melanogaster (fruit fly): dgt6
* Arabidopsis thaliana (thale cress): AUG6
* Rattus norvegicus (rat): Haus6
* Danio rerio (zebrafish): haus6
* Oryza sativa japonica (Japanese rice): 4329199

References:
* Uehara R et al. The augmin complex plays a critical role in spindle microtubule generation for mitotic progression and cytokinesis in human cells. Proc Natl Acad Sci U S A 106:6998-7003 (2009) doi:10.1073/pnas.0901587106
* Hotta T et al. Characterization of the Arabidopsis augmin complex uncovers its critical function in the assembly of the acentrosomal spindle and phragmoplast microtubule arrays. Plant Cell 24:1494-509 (2012) doi:10.1105/tpc.112.096610
